Pathway figure: Pituitary Adenylate Cyclase-Activating Polypeptide (PACAP) receptor-mediated signaling pathways promoting neuroprotection
Paper: Adenylyl Cyclases as Therapeutic Targets in Neuroregeneration. Julia Tomczak, et al. Int J Mol Sci. 2025 Jul;26(13). PMC12249641, F4

Caption: Pituitary Adenylate Cyclase-Activating Polypeptide (PACAP) receptor-mediated signaling pathways promoting neuroprotection. PACAP exerts neuroprotective effects through activation of its high-affinity receptor PAC1R (PACAP type I receptor) and low-affinity receptors: VPAC1R (vasoactive intestinal peptide receptor 1) and VPAC2R (vasoactive intestinal peptide receptor 2), which are coupled with G-proteins (Gαs and Gαq). Upon PACAP binding, these receptors activate adenylyl cyclase (AC), leading to cyclic adenosine monophosphate (cAMP) production and protein kinase A (PKA) activation. PKA phosphorylates downstream targets including MEK1/2 (mitogen-activated protein kinase kinase 1/2) and ERK1/2 (extracellular signal-regulated kinase 1/2), which translocate to the nucleus to regulate transcription of survival genes such as CREB (cAMP- response element-binding protein), JUN, cJUN (jun proto-oncogene), and NF-κB (nuclear factor kappa-light-chain-enhancer of activated B cells). In parallel, PACAP receptors also engage the PLC/IP3/PKC signaling cascade via Gαq. This includes phospholipase C (PLC) activation, generation of inositol 1,4,5-trisphosphate (IP3), and stimulation of protein kinase C (PKC), leading to calcium (Ca2+) release from the endoplasmic reticulum (ER). This calcium signaling supports activation of the phosphoinositide 3-kinase/protein kinase B (PI3K/Akt) pathway, which is crucial for cell survival and growth. Additionally, epidermal growth factor receptor (EGFR) transactivation may amplify PLC-dependent signaling. Collectively, these pathways contribute to PACAP’s neuroprotective functions, including cell proliferation, differentiation, and resistance to apoptosis. Created in BioRender. Tomczak, J. (2025) https://BioRender.com/mt2mtgo
